yeast mating genes MATA1 and MATA2 Scer
GO-CAM causal activity model. Organism: Saccharomyces cerevisiae S288C.

Activities:
1. transcription corepressor activity, enabled by S000029660 [direct assay: PMID 1977088]
   occurs in: nucleus [PMID 8411150]
   part of: regulation of mating-type specific transcription, DNA-templated [PMID 1977088]
2. activity of S000029661 [no data found: GO_REF:0000015]
   occurs in: cellular_component [GO_REF:0000015]
   part of: biological_process [GO_REF:0000015]

Gene products: S000029660, S000029661